A mathematical model (Homo sapiens)


Rules and equations
- d(R)/dt = (c - h * T) * (1 - H) - b1 * R
- d(L)/dt = g1 * R - b2 * L
- d(T)/dt = g2 * L - b3 * T
- x = T - c / h
- H = {1 if x > 0; otherwise 0}

Parameters
R = 0.5 ng ml; h = 12 first order rate constant; c = 100 pg ml hr; b1 = 1.29 first order rate constant; L = 22 ng ml; g1 = 10 first order rate constant; b2 = 0.97 first order rate constant; T = 15 pg ml; g2 = 0.7 first order rate constant; b3 = 1.39

This is Smith1980 - Hypothalamic Regulation (BioModels BIOMD0000000831, file MODEL7898438988_url.xml).

Organism: Homo sapiens
Publication: PMID 6986927
Annotated as: GO:0042700

This a model from the article:
Hypothalamic regulation of pituitary secretion of luteinizing hormone.II. Feedback control of gonadotropin secretion.
Smith WR Bull Math Biol. (1980) 42(1): 57-78 6986927 ,
Abstract:
No Abstract Available
This model was taken from the CellML repository and automatically converted to SBML.
The original model was: smith,1980,version02
The original CellML model was created by:
Lloyd, Catherine, May
The University of Auckland
Auckland Bioengineering Institute